Reactions and enzymes of one metabolic pathway
1. UDP-alpha-D-glucose + trans-zeatin = H+ + trans-zeatin-7-N-glucoside + UDP
   enzyme:  (EC 2.4.1)
   note: natural substrates
   ids: MetaCyc RXN-4721
2. UDP-alpha-D-glucose + dihydrozeatin = H+ + dihydrozeatin-7-N-glucose + UDP
   enzyme:  (EC 2.4.1)
   note: natural substrates
   ids: MetaCyc RXN-4724
3. UDP-alpha-D-glucose + N6-dimethylallyladenine = H+ + isopentenyladenine-7-N-glucoside + UDP
   enzyme:  (EC 2.4.1)
   note: natural substrates
   ids: MetaCyc RXN-4727
4. UDP-alpha-D-glucose + benzyladenine = H+ + benzyladenine-7-N-glucoside + UDP
   enzyme:  (EC 2.4.1)
   note: natural substrates
   ids: MetaCyc RXN-4729
5. UDP-alpha-D-glucose + kinetin = H+ + kinetin-7-N-glucoside + UDP
   enzyme:  (EC 2.4.1)
   note: natural substrates
   ids: MetaCyc RXN-4731
6. UDP-alpha-D-glucose + cis-zeatin = H+ + cis-zeatin-7-N-glucoside + UDP
   enzyme:  (EC 2.4.1)
   note: natural substrates
   ids: MetaCyc RXN-4733
7. UDP-alpha-D-glucose + trans-zeatin-O-glucoside = H+ + trans-zeatin-O-glucoside-7-N-glucoside + UDP
   enzyme:  (EC 2.4.1)
   note: natural substrates
   ids: MetaCyc RXN-4736
Gene names in square brackets are Swiss-Prot proteins with that EC number.

Pathway: cytokinins 7-N-glucoside biosynthesis (MetaCyc pathway; reactions matched in BKMS-react)